PGK1: innate immunity interactions
Curated in InnateDB. Organism: Homo sapiens.

- Complex of 3 interactors (transcriptional regulation; PGK1 dna). electrophoretic mobility supershift assay, epithelial cell, osteosarcoma cell line, PMID 16126907
- ISG15 interacts with PGK1 (physical association). affinity chromatography technology, PMID 16009940; unspecified method, epithelial cell, cervical cancer cell line, PMID 16009940
- Ubiquitination reaction involving PGK1 and UBB (ubiquitination reaction). ubiquitinase assay, T cell, T-lymphocyte cell line, PMID 24816145